Caption: (A) Proposed scytonemin biosynthetic pathway. The names of the enzymes (proved and speculative) involved in the process are written next to the arrows that symbolize reactions catalyzed by them. Bold numbers label the intermediate compounds. (B) Physical map of the Nostoc punctiforme genomic region containing the 18-gene cluster associated with scytonemin production. The arrows represent ORFs and are filled according to the following functional categories: white are scytonemin core genes, light gray are genes associated with aromatic amino acid biosynthesis, and dark gray are putative regulators. Upside down triangles depict approximate locations of the in-frame deletion mutants constructed in this study while the right side up triangle shows the scytoneminless insertion mutant, SCY 59, obtained previously () and used for comparison purposes in this study.
Paper: Mutational Studies of Putative Biosynthetic Genes for the Cyanobacterial Sunscreen Scytonemin in Nostoc punctiforme ATCC 29133. Daniela Ferreira, et al. Front Microbiol. 2016;7:735. PMC4870267, F1
Pathway figure: Proposed scytonemin biosynthetic pathway
